# AR-SOX9 complex

Organism: Homo sapiens
Source: CORUM
Cell line: in vitro
Purification: gst pull down
Reference: PMID 17234760

Results indicate that endogenous SOX9 enhances androgen receptor (AR) protein expression in prostate cancer cell lines through translational or posttranslational mechanisms.

Subunits (2):
- SOX9 (SRY-box transcription factor 9): Transcription factor SOX-9
- AR (androgen receptor): Androgen receptor

Functions: nucleus; regulation of DNA-templated transcription; response to testosterone; cellular response to steroid hormone stimulus
Drugs: Using luciferase reporter gene experiments in CV-1 cells, it was shown that (the non-FDA approved drug) dihydrotestosterone (DHT) increases the activity of the AR-SOX9 complex (PMID: 17234760). However, SOX9 represses androgen receptor transactivation activity.
